Organism: Pseudomonas aeruginosa PAO1
Location: Cytoplasmic Membrane

Protein: coat protein B of bacteriophage Pf1 (coaB, PA0723)